ractopamine
Type: synthetic organic

Targets:
1. β1-adrenoceptor [ADRB1] (agonist; pKi 7.0; human; PMID 20590599)
2. β1-adrenoceptor [ADRB1] (agonist; pEC50 7.8-8.7; human; PMID 20590599, 35732075)
3. β2-adrenoceptor [ADRB2] (agonist, partial agonist; pEC50 7.6-7.8; human; PMID 20590599, 35732075)
4. β2-adrenoceptor [ADRB2] (agonist, partial agonist, selective; pKi 6.7-6.9; human; PMID 20590599, 19245211)
5. β3-adrenoceptor [ADRB3] (agonist, partial agonist; pKi 5.8; human; PMID 21152092, 20590599)
6. β3-adrenoceptor [ADRB3] (agonist, partial agonist; pEC50 7.0; human; PMID 20590599)
7. TA1 receptor [Taar1] (agonist; pEC50 4.8; mouse; PMID 24799633)